A drug

Properties:
* Formula: C10H14N2O3
* Exact mass: 210.1004
* Mol weight: 210.23

Efficacy:
* Sedative-hypnotic

Pathways of the targets:
* Neuroactive ligand-receptor interaction (hsa04080)
* GABAergic synapse (hsa04727)

Class:
* Neuropsychiatric agent
* DG01837  Barbiturate sedative-hypnotics

The drug described above: Aprobarbital (INN)
KEGG drug D00698
Also called: Alurate (TN)

Classification:
* Anatomical Therapeutic Chemical (ATC) classification > N NERVOUS SYSTEM > N05 PSYCHOLEPTICS > N05C HYPNOTICS AND SEDATIVES > N05CA Barbiturates, plain > N05CA05 Aprobarbital
* Drug groups > Neuropsychiatric agent > DG01837  Barbiturate sedative-hypnotics
* Target-based classification of drugs > Ion channels > Ligand-gated ion channels > GABA (ionotropic) > GABR

Comment:
* Barubiturat
* Same as: C07826
* ATC code: N05CA05

Cross-references:
* CAS: 77-02-1
* PubChem: 7847763
* LigandBox: D00698
* NIKKAJI: J38.379A
